Carotenoid biosynthesis pathway in C
The generation of metabolic changes for the production of high-purity zeaxanthin mediated by CRISPR-Cas9 in Chlamydomonas reinhardtii. Inhwa Song, et al. Microb Cell Fact. 2020;19:220. PMC7708255, F1

Schematic diagram of the carotenoid biosynthesis pathway in C. reinhardtii dzl mutant. Dashed arrow implies intermediate enzymes and products. The enzymes in red were targeted by CRISPR-Cas9 RNP mutagenesis. The grey or light grey-colored pigments were removed in the LCYE or ZEP knockout mutants, respectively. The bold arrow indicates that lycopene flux is concentrated in the dzl
